Kynurenic acid (KA) is the product of kynurenine pathway, the central metabolite of the tryptophan metabolism
Kynurenine 3-Monooxygenase Gene Associated With Nicotine Initiation and Addiction: Analysis of Novel Regulatory Features at 5′ and 3′-Regions. Hassan A. Aziz, et al. Front Genet. 2018;9:198. PMC6008986, F1

(A) Kynurenic acid (KA) is the product of kynurenine pathway, the central metabolite of the tryptophan metabolism. (B) Inhibition of kynurenine 3-monooxygenase by Ro 61-8048 or by modulating KMO expression could increase the levels of KA. An increase in KA can inhibit α7nAChRs. (C) Genomic context of KMO gene located on the forward strand at GRCh38/hg38 genomic coordinates: chr1: 241,531,883-241,595,647 and convergently paired to ncRNA uncharacterized LOC105373233 locus mapped on reverse strand at genomic coordinates: chr1:241,585,025-241,588,836. The LOC105373233 locus located at KMO 3′-region complement strand.

Text mining of the figure suggests these Homo sapiens genes: KYAT3, KYNU, OPN3, KMO
